4-(4-(N-benzoylamino)anilino)-6-methoxy-7-(3-(1-morpholino)propoxy)quinazoline
Homo sapiens, Comparative Toxicogenomics Database, MeSH C474722

4-(4-(N-benzoylamino)anilino)-6-methoxy-7-(3-(1-morpholino)propoxy)quinazoline affects the localization of protein:
- AURKB (PMID 28343997)

4-(4-(N-benzoylamino)anilino)-6-methoxy-7-(3-(1-morpholino)propoxy)quinazoline results in increased expression of protein:
- NOTCH1 (PMID 31597699)

Interactions in context:
- 4-(4-(N-benzoylamino)anilino)-6-methoxy-7-(3-(1-morpholino)propoxy)quinazoline inhibits the reaction [[benzyloxycarbonylleucyl-leucyl-leucine aldehyde co-treated with Nocodazole] results in increased phosphorylation of AURKB protein] (PMID 24976383)
- 4-(4-(N-benzoylamino)anilino)-6-methoxy-7-(3-(1-morpholino)propoxy)quinazoline inhibits the reaction [N'-(3-bromo-4-hydroxybenzylidene)-2-(9-oxo-10(9H)-acridinyl)acetohydrazide results in increased expression of CCNB1 protein] (PMID 24748653)
- 4-(4-(N-benzoylamino)anilino)-6-methoxy-7-(3-(1-morpholino)propoxy)quinazoline inhibits the reaction [Paclitaxel results in increased expression of CCNB1 protein] (PMID 24748653)
- 4-(4-(N-benzoylamino)anilino)-6-methoxy-7-(3-(1-morpholino)propoxy)quinazoline inhibits the reaction [Arsenic Trioxide results in decreased expression of NOTCH1 protein] (PMID 31597699)
- 4-(4-(N-benzoylamino)anilino)-6-methoxy-7-(3-(1-morpholino)propoxy)quinazoline inhibits the reaction [Arsenic Trioxide results in increased phosphorylation of PLK1 protein] (PMID 31597699)

Effects on cell and tissue processes:
- 4-(4-(N-benzoylamino)anilino)-6-methoxy-7-(3-(1-morpholino)propoxy)quinazoline results in increased cellular response to DNA damage stimulus, in HeLa Cells (PMID 28343997)
- 4-(4-(N-benzoylamino)anilino)-6-methoxy-7-(3-(1-morpholino)propoxy)quinazoline results in decreased chromosome localization, in HeLa Cells (PMID 28343997)
- 4-(4-(N-benzoylamino)anilino)-6-methoxy-7-(3-(1-morpholino)propoxy)quinazoline results in increased negative regulation of mitotic cell cycle, in HeLa Cells (PMID 22890557)
- 4-(4-(N-benzoylamino)anilino)-6-methoxy-7-(3-(1-morpholino)propoxy)quinazoline affects organelle inheritance, in HeLa Cells (PMID 28343997)
